RHEA:84203: 5alpha-pregnan-3,11,20-trione + NADPH + H(+) = 3alpha-hydroxy-5alpha-pregnan-11,20-dione + NADP(+)

Left side:
- 5alpha-pregnan-3,11,20-trione [5α-pregnan-3,11,20-trione]: CHEBI:233589; formula C21H30O3, charge 0; SMILES CC(=O)[C@H]1CC[C@H]2[C@@H]3CC[C@H]4CC(=O)CC[C@]4(C)[C@H]3C(=O)C[C@]12C
- NADPH [NADPH(4−)]: CHEBI:57783; formula C21H26N7O17P3, charge -4; SMILES NC(=O)C1=CN([C@@H]2O[C@H](COP(=O)([O-])OP(=O)([O-])OC[C@H]3O[C@@H](n4cnc5c(N)ncnc54)[C@H](OP(=O)([O-])[O-])[C@@H]3O)[C@@H](O)[C@H]2O)C=CC1
- H(+) [hydron]: CHEBI:15378; formula H, charge 1; SMILES [H+]
Right side:
- 3alpha-hydroxy-5alpha-pregnan-11,20-dione [Alphaxolone]: CHEBI:34531; formula C21H32O3, charge 0; SMILES CC(=O)[C@H]1CC[C@H]2[C@@H]3CC[C@H]4C[C@H](O)CC[C@]4(C)[C@H]3C(=O)C[C@]12C
- NADP(+) [NADP(3−)]: CHEBI:58349; formula C21H25N7O17P3, charge -3; SMILES NC(=O)c1ccc[n+]([C@@H]2O[C@H](COP(=O)([O-])OP(=O)([O-])OC[C@H]3O[C@@H](n4cnc5c(N)ncnc54)[C@H](OP(=O)([O-])[O-])[C@@H]3O)[C@@H](O)[C@H]2O)c1
Reaction SMILES (left to right): [H][C@@]12CC[C@@]3([H])[C@]4([H])CC[C@H](C(C)=O)[C@@]4(C)CC(=O)[C@]3([H])[C@@]1(C)CCC(=O)C2.NC(=O)C1=CN([C@@H]2O[C@H](COP(=O)([O-])OP(=O)([O-])OC[C@H]3O[C@@H](N4C=NC5=C4N=CN=C5N)[C@H](OP(=O)([O-])[O-])[C@@H]3O)[C@@H](O)[C@H]2O)C=CC1.[H+]>>[H][C@@]12CC[C@@]3([H])[C@]4([H])CC[C@H](C(C)=O)[C@@]4(C)CC(=O)[C@]3([H])[C@@]1(C)CC[C@@H](O)C2.NC(=O)C1=CC=C[N+]([C@@H]2O[C@H](COP(=O)([O-])OP(=O)([O-])OC[C@H]3O[C@@H](N4C=NC5=C4N=CN=C5N)[C@H](OP(=O)([O-])[O-])[C@@H]3O)[C@@H](O)[C@H]2O)=C1
Status: approved, chemically balanced.
Specific form of: a 3alpha-hydroxysteroid + NADP(+) = a 3-oxosteroid + NADPH + H(+) (RHEA:34783)

Literature: PMID:29277707
